An enzyme

## Reaction
  alpha-maltose 1-phosphate + [(1->4)-alpha-D-glucosyl]n = phosphate + [(1->4)-alpha-D-glucosyl]n+2

## Reactions in KEGG
  alpha-Maltose 1-phosphate + Amylose(n) <=> Orthophosphate + Amylose(n+2) (R09994)

## Substrates
  alpha-maltose 1-phosphate; [(1->4)-alpha-D-glucosyl]n

## Products
  phosphate; [(1->4)-alpha-D-glucosyl]n+2

## Pathways
  Starch and sucrose metabolism (map00500)
  Metabolic pathways (map01100)

The enzyme described above: starch synthase (maltosyl-transferring)
EC 2.4.99.16
Class: Transferases > Glycosyltransferases > Transferring other glycosyl groups
Systematic name: alpha-maltose 1-phosphate:(1->4)-alpha-D-glucan 4-alpha-D-maltosyltransferase
Also called: alpha1,4-glucan:maltose-1-P maltosyltransferase; GMPMT

## Comment
  The enzyme from the bacterium Mycobacterium smegmatis is specific for maltose. It has no activity with alpha-D-glucose.

## Orthologs
  starch synthase (maltosyl-transferring) (glgE, K16147)

## History
  EC 2.4.99.16 created 2012

## References
  Elbein AD et al. Last step in the conversion of trehalose to glycogen: a mycobacterial enzyme that transfers maltose from maltose 1-phosphate to glycogen. J Biol Chem 285:9803-12 (2010) PMID:20118231
  Syson K et al. Structure of Streptomyces maltosyltransferase GlgE, a homologue of a genetically validated anti-tuberculosis target. J Biol Chem 286:38298-310 (2011) PMID:21914799
